One subsystem of Oliveira2022 - GSM Model of the Xylella fastidiosa’s_iMS508 (BioModels MODEL2205020002), a genome-scale metabolic model of Xylella fastidiosa: 3 reactions and 5 genes.

1. ATP+Itaconate+CoA=>ADP+Orthophosphate+Itaconyl-CoA, EC 6.2.1.5
   Itaconate + CoA + ATP → ADP + Orthophosphate + Itaconyl-CoA  (cytoplasmic)
   Genes: B9J09_RS10855 and sucD

2. 2-Oxobutanoate+CO2+NADH+H+=>D-erythro-3-Methylmalate+NAD+, EC 1.1.1.85
   2-Oxobutanoate + CO2 + NADH + H+ → D-erythro-3-Methylmalate + NAD+  (cytoplasmic)
   Genes: B9J09_RS03170

3. 2Pyruvate=>(S)-2-Acetolactate+CO2, EC 2.2.1.6
   2 Pyruvate → (S)-2-Acetolactate + CO2  (cytoplasmic)
   Genes: B9J09_RS06070 and B9J09_RS06065

Subsystem: C5-Branched dibasic acid metabolism